4,6-Dichloro-3-methylcatechol (cpd19568) in ModelSEED biochemistry

formula C7H6Cl2O2, charge 0, mass 192.0; SMILES Cc1c(Cl)cc(Cl)c(O)c1O; InChIKey WHZYTTYRNXQNQF-UHFFFAOYSA-N

KEGG C18302; MetaCyc CPD-10854

Formed in:
- NAD + 4,6-Dichloro-3-methyl-cis-1,2-dihydroxycyclohexa-3,5-diene => NADH + H+ + 4,6-Dichloro-3-methylcatechol (rxn16075, EC 1.3.1.-)
- NAD + 2,4-dichlorotoluene dihydrodiol => NADH + H+ + 4,6-Dichloro-3-methylcatechol (rxn20851)
Consumed in:
- O2 + 4,6-Dichloro-3-methylcatechol => 2 H+ + 3,5-Dichloro-2-methylmuconate (rxn16076, EC 1.13.11.-)